# GYKI53655
Type: synthetic organic

Targets:
1. GluA1 [GRIA1] (antagonist, selective; human)
2. GluA2 [GRIA2] (antagonist, selective; human)
3. GluA3 [GRIA3] (antagonist, selective; human)
4. GluA4 [GRIA4] (antagonist, selective; human)